MNXR105264: Xylitol exchange

Reaction: xylitol [side 1] = xylitol [side 2]
Mass and charge balanced. Transport between compartments.
Compounds:
- xylitol (MNXM737068; chebi:17151), C5H12O5, charge 0, SMILES OC[C@@H](O)[C@H](O)[C@@H](O)CO

The same reaction in each source database:
- BiGG EX_xylt_e (Xylitol exchange): Xylitol C5H12O5 [model boundary] = Xylitol C5H12O5 [extracellular]
- BiGG XYLTt (Xylitol transport via passive diffusion): Xylitol C5H12O5 [cytosol] = Xylitol C5H12O5 [extracellular]
- MetaCyc RXN3O-9904 (xylitol uniport): xylitol [outside] <= xylitol [inside]
- ModelSEED rxn09651 (TRANS-RXNAVI-26433.ce.brachyexp.XYLITOL_XYLITOL; Xylitol transport via passive diffusion): Xylitol [outside] = Xylitol [inside]
- ModelSEED rxn32606 (TR_met1185_c_x; Xylitol transport via passive diffusion): Xylitol [inside] = Xylitol [outside]
- VMH XYLTt: xylitol [extracellular] => xylitol [cytosol]
- VMH XYLTtex: xylitol [extracellular] => xylitol [periplasm]
